Equation: nonyl sufate + 2-oxoglutarate + O2 = nonanal + sulfate + succinate + CO2 + H(+)
Left side:
- nonyl sufate [nonyl sulfate(1−)]: CHEBI:157690; formula C9H19O4S, charge -1; SMILES CCCCCCCCCOS(=O)(=O)[O-]
- 2-oxoglutarate [2-oxoglutarate(2−)]: CHEBI:16810; formula C5H4O5, charge -2; SMILES O=C([O-])CCC(=O)C(=O)[O-]
- O2 [dioxygen]: CHEBI:15379; formula O2, charge 0; SMILES O=O
Right side:
- nonanal: CHEBI:84268; formula C9H18O, charge 0; SMILES CCCCCCCCC=O
- sulfate: CHEBI:16189; formula O4S, charge -2; SMILES O=S(=O)([O-])[O-]
- succinate [succinate(2−)]: CHEBI:30031; formula C4H4O4, charge -2; SMILES O=C([O-])CCC(=O)[O-]
- CO2 [carbon dioxide]: CHEBI:16526; formula CO2, charge 0; SMILES O=C=O
- H(+) [hydron]: CHEBI:15378; formula H, charge 1; SMILES [H+]
Reaction SMILES (left to right): CCCCCCCCCOS(=O)(=O)[O-].O=C([O-])CCC(=O)C(=O)[O-].O=O>>[H]C(=O)CCCCCCCC.O=S(=O)([O-])[O-].O=C([O-])CCC(=O)[O-].O=C=O.[H+]
Status: approved, chemically balanced.
Specific form of: a primary linear alkyl sulfate ester + 2-oxoglutarate + O2 = an aldehyde + sulfate + succinate + CO2 + H(+) (RHEA:65716)

Enzymes curated in Swiss-Prot (1 proteins, 1 organisms):
- Pseudomonas putida (Arthrobacter siderocapsulatus): atsK (Q9WWU5; experimental; PMID:10913158)

Literature: PMID:10913158, PMID:23762287

Enzyme classification: EC 1.14.11.77, alkyl sulfatase
Cross-references: MetaCyc RXN-20186
Rhea entry RHEA:65740.
